MNXR109303: R05077

Reaction: (2S,4S)-4-hydroxy-4-methylglutamate + H2O = (R)-4-hydroxy-4-methyl-2-oxoglutarate + NH4(+)
Not balanced or not checked.
Compounds:
- (2S,4S)-4-hydroxy-4-methylglutamate (MNXM164302; chebi:167901), C6H10NO5, charge -1, SMILES C[C@](O)(C[C@H]([NH3+])C(=O)[O-])C(=O)[O-]
- H2O (WATER; mnx:WATER), H2O, charge 0, SMILES [H]O[H]
- (R)-4-hydroxy-4-methyl-2-oxoglutarate (MNXM2196; metacycM:CPD-11855), C6H6O6, charge -2, SMILES C[C@@](O)(CC(=O)C(=O)[O-])C(=O)[O-]
- NH4(+) (MNXM729302; chebi:28938), H4N, charge 1, SMILES [H][N+]([H])([H])[H]

The same reaction in each source database:
- KEGG R05077: Parapyruvate + Ammonia <=> 4-Hydroxy-4-methylglutamate + H2O
- ModelSEED rxn03441 (R05077): NH3 + 2 H+ + Parapyruvate = H2O + 4-Hydroxy-4-methylglutamate
